Organism: Lactococcus lactis subsp. cremoris (strain MG1363)

Sub-pathway: GMP from XMP (L-Gln route)
Step 1 of 1: GMP synthase [glutamine-hydrolyzing], gene guaA (llmg_1008), UniProt Q9Z6H4, EC 6.3.5.2
  XMP + L-glutamine + ATP + H2O = GMP + L-glutamate + AMP + diphosphate + 2 H(+) [RHEA:11680]
  Function: Catalyzes the synthesis of GMP from XMP.

Pathway: GMP biosynthesis (purine metabolism) in Lactococcus lactis subsp. cremoris (strain MG1363).
